Asbestos, Crocidolite
Oryctolagus cuniculus, Comparative Toxicogenomics Database, MeSH D017638

Asbestos, Crocidolite results in increased expression of mRNA:
- CXCL8 (PMID 1556187)

Asbestos, Crocidolite results in increased expression of protein:
- PLAUR (PMID 10536123)

Effects on cell and tissue processes:
- Asbestos, Crocidolite results in increased inflammatory response, in Pleural Cavity (PMID 1556187)
- CXCL8 protein affects the reaction [Asbestos, Crocidolite results in increased inflammatory response], in Pleural Cavity (PMID 1556187)
